# melanocortin acth msh 7tm a
Organism: Homo sapiens
Source: HPMR, functional category of intercellular communication
Parent category: receptor

Members (5):
1. MC1R, MC2R, MC3R, MC4R, MC5R